SNRPC: innate immunity interactions
Curated in InnateDB. Organism: Homo sapiens.

- AES interacts with SNRPC (physical association). two hybrid, PMID 25416956